Prr5: innate immunity interactions
Curated in InnateDB. Organism: Mus musculus.

Prr5 interacts with Mtor (physical association). coimmunoprecipitation, epithelial cell, teratocarcinoma cell line, PMID 18505677
Rictor interacts with Prr5 (physical association). coimmunoprecipitation, embryonic fibroblast cell line, PMID 18925875; coimmunoprecipitation, epithelial cell, teratocarcinoma cell line, PMID 18505677